Metabolic pathways and biosynthetic gene clusters for MAAs
Efficient Production of Shinorine and Mycosporine–Glycine–Alanine in Using Natural and Engineered
Nonribosomal Peptide Synthetases. Daeyeol Lee, et al. J Agric Food Chem. 2025 Jun 21;73(26). PMC12232313, F1

Metabolic pathways and biosynthetic gene clusters for MAAs. (A) MAAs are synthesized from S7P, an intermediate of the pentose phosphate pathway. Various MAAs are produced by attaching different amino acids to MG, facilitated by the d-Ala-d-Ala ligase (MysD) or NRPS (MysE) enzymes from the strains depicted in section (B). (B) The biosynthetic gene clusters for MAAs. DDG, Demethyl-4-deoxygadusol; DDGS, DDG synthase; 4-DG, 4-deoxygadusol; MG, mycosporine glycine; NRPS, nonribosomal peptide synthetase; O-MT, O-methyltransferase; S7P, sedoheptulose 7-phosphate
